NFAT5 (nuclear factor of activated T cells 5)
Homo sapiens, CollecTRI

Content: signed transcription factor to target gene interactions collected from curated and text-mined resources

Activated targets (8):
- AQP2 (aquaporin 2): ExTRI, GEREDB; PMID 16641150, 17166937, 18335805, 18703515, 19138132, 21773745
- ENPP2 (ectonucleotide pyrophosphatase/phosphodiesterase 2): ExTRI, NTNU curated; PMID 15897878
- HSPA1A (heat shock protein family A (Hsp70) member 1A): GEREDB; PMID 15226152
- HSPA2 (heat shock protein family A (Hsp70) member 2): GEREDB; PMID 12138186
- IL10 (interleukin 10): CytReg; PMID 25044064
- REL (REL proto-oncogene, NF-kB subunit): GEREDB; PMID 15226152, 17875422
- SLC14A1 (solute carrier family 14 member 1 (Kidd blood group)): GEREDB; PMID 16926446
- SLC6A12 (solute carrier family 6 member 12): ExTRI, GEREDB; PMID 12824075, 15173573, 24771694

Repressed targets (1):
- IL6 (interleukin 6): CytReg, ExTRI; PMID 23867654, 25044064

Targets with no sign in the literature, counted as activated by default (43):
- ACAN (aggrecan): ExTRI, GEREDB; PMID 17371162
- ACTA2 (actin alpha 2, smooth muscle): ExTRI; PMID 21757659
- AKR1B1 (aldo-keto reductase family 1 member B): ExTRI; PMID 17556390, 24771694
- AQP1 (aquaporin 1 (Colton blood group)): ExTRI, GEREDB; PMID 20639513
- AQP4 (aquaporin 4): ExTRI, NTNU curated; PMID 23180003
- ATM (ATM serine/threonine kinase): ExTRI; PMID 15173573
- B3GAT3 (beta-1,3-glucuronyltransferase 3): ExTRI, GEREDB; PMID 19147493
- CASP8AP2 (caspase 8 associated protein 2): ExTRI; PMID 23764852
- CCL2 (C-C motif chemokine ligand 2): CytReg, ExTRI, TRRUST; PMID 22619484, 23233732
- CD24 (CD24 molecule): ExTRI; PMID 21037089
- CDKN2A (cyclin dependent kinase inhibitor 2A): HTRI; PMID 19340300
- CIDEC (cell death inducing DFFA like effector c): ExTRI; PMID 23233732
- CISH (cytokine inducible SH2 containing protein): ExTRI; PMID 21757659
- COL2A1 (collagen type II alpha 1 chain): GEREDB; PMID 20492652
- CYP2E1 (cytochrome P450 family 2 subfamily E member 1): ExTRI; PMID 17440116
- CYP3A7 (cytochrome P450 family 3 subfamily A member 7): TRRUST; PMID 17600221
- DDX17 (DEAD-box helicase 17): ExTRI; PMID 22266867
- DDX5 (DEAD-box helicase 5): ExTRI; PMID 22266867
- DHX9 (DExH-box helicase 9): ExTRI; PMID 16173919
- DUSP16 (dual specificity phosphatase 16): ExTRI; PMID 17846422
- HLA-DQA1 (major histocompatibility complex, class II, DQ alpha 1): ExTRI; PMID 19138132
- HSPA1B (heat shock protein family A (Hsp70) member 1B): ExTRI; PMID 12138186, 21418859
- HSPA4 (heat shock protein family A (Hsp70) member 4): ExTRI; PMID 22322648
- IAPP (islet amyloid polypeptide): ExTRI; PMID 23764852
- IL7 (interleukin 7): ExTRI; PMID 21037089
- KCNJ1 (potassium inwardly rectifying channel subfamily J member 1): ExTRI; PMID 17003571
- LMNA (lamin A/C): ExTRI; PMID 18028879
- LTB (lymphotoxin beta): GEREDB, TRRUST; PMID 11485737
- NFAT5 (nuclear factor of activated T cells 5): ExTRI; PMID 16641150, 18028879, 21757659, 22266867, 23180003, 23233732
- NUP88 (nucleoporin 88): ExTRI; PMID 22992674
- PNPLA6 (patatin like domain 6, lysophospholipase): GEREDB; PMID 17015841
- S100A4 (S100 calcium binding protein A4): DoRothEA-A, GEREDB, HTRI; PMID 19011242, 21289293
- SGK1 (serum/glucocorticoid regulated kinase 1): ExTRI; PMID 19436108
- SLC14A2 (solute carrier family 14 member 2): ExTRI, GEREDB; PMID 10995747, 24459497
- SLC5A3 (solute carrier family 5 member 3): ExTRI; PMID 18202099
- SLC6A6 (solute carrier family 6 member 6): ExTRI; PMID 15142033
- TERT (telomerase reverse transcriptase): ExTRI, GEREDB; PMID 20937271
- THOP1 (thimet oligopeptidase 1): ExTRI; PMID 23764852
- TNF (tumor necrosis factor): CytReg, DoRothEA-A, ExTRI, HTRI, TRRUST; PMID 11485737, 16027109
- TNFSF11 (TNF superfamily member 11): ExTRI; PMID 21487009
- VEGFC (vascular endothelial growth factor C): ExTRI; PMID 19412173
- WNT2 (Wnt family member 2): ExTRI; PMID 23764852
- XPO1 (exportin 1): ExTRI; PMID 22992674
